MNXR158760: Acyl Coenzyme A:Cholesterol O-Acyltransferase

Reaction: (7Z,10Z,13Z,16Z)-docosatetraenoyl-CoA + cholesterol = CoA + CE(22:4(7Z,10Z,13Z,16Z))
Mass and charge balanced.
Compounds:
- (7Z,10Z,13Z,16Z)-docosatetraenoyl-CoA (MNXM1104760; chebi:73856), C43H66N7O17P3S, charge -4, SMILES CCCCC/C=C\C/C=C\C/C=C\C/C=C\CCCCCC(=O)SCCNC(=O)CCNC(=O)[C@H](O)C(C)(C)COP(=O)([O-])OP(=O)([O-])OC[C@H]1O[C@@H](N2C=NC3=C2N=CN=C3N)[C@H](O)[C@@H]1OP(=O)([O-])[O-]
- cholesterol (MNXM726122; chebi:16113), C27H46O, charge 0, SMILES CC(C)CCC[C@@H](C)[C@H]1CC[C@H]2[C@@H]3CC=C4C[C@@H](O)CC[C@]4(C)[C@H]3CC[C@]12C
- CoA (MNXM727276; chebi:57287), C21H32N7O16P3S, charge -4, SMILES CC(C)(COP(=O)([O-])OP(=O)([O-])OC[C@H]1O[C@@H](N2C=NC3=C2N=CN=C3N)[C@H](O)[C@@H]1OP(=O)([O-])[O-])[C@@H](O)C(=O)NCCC(=O)NCCS
- CE(22:4(7Z,10Z,13Z,16Z)) (MNXM736470; chebi:142698), C49H80O2, charge 0, SMILES CCCCC/C=C\C/C=C\C/C=C\C/C=C\CCCCCC(=O)O[C@H]1CC[C@@]2(C)C(=CC[C@H]3[C@@H]4CC[C@H]([C@H](C)CCCC(C)C)[C@@]4(C)CC[C@@H]32)C1

The same reaction in each source database:
- BiGG HMR_3677 (Acyl Coenzyme A:Cholesterol O-Acyltransferase): Coenzyme A + Cholest-5-En-3Beta-Yl (7Z,10Z,13Z,16Z-Docosatetraenoate) = Chsterol c + Adrenyl coenzyme A
- VMH HMR_3677: cholesterol + adrenyl coenzyme A => Coenzyme A + Cholest-5-En-3Beta-Yl (7Z,10Z,13Z,16Z-Docosatetraenoate)
